A pathway in Homo sapiens.

How the pathway is wired (the order is not curated; it follows the arrows of the diagram):
1. UV radiation --> DNA damage -> RAC1:RAC2:RAC3 complex
2. UV radiation --> DNA damage -> CDC42
3. RAC1:RAC2:RAC3 complex -> MLKL
4. RAC1:RAC2:RAC3 complex -> MAP3K1
5. MAP3K1 -> MAP3K4:MAP3K7 complex
6. MAP3K4:MAP3K7 complex -> MAPK8
7. MAPK8 -| IRS1
8. IRS1 -> PI3K (PIK3R3, PIK3C2G, PIK3C3, PIK3R4, PIK3CA, PIK3CD, PIK3C2A, PIK3CG, PIK3R1, PIK3CB, PIK3R2, PIK3C2B, PIK3R5)
9. IRS1 -> SHC1
10. PI3K (PIK3R3, PIK3C2G, PIK3C3, PIK3R4, PIK3CA, PIK3CD, PIK3C2A, PIK3CG, PIK3R1, PIK3CB, PIK3R2, PIK3C2B, PIK3R5) -> PDK1
11. PDK1 -> AKT3:AKT2:AKT1 complex
12. AKT3:AKT2:AKT1 complex -> FOXO3
13. FOXO3 -> PEPCK (PCK2):SCP2:G6PC (G6PC1) complex
14. FOXO3 -> BCL6:BCL2L11:FASLG:BBC3 complex
15. FOXO3 -> CAT:SOD2 complex
16. FOXO3 -> CDKN1B
17. PEPCK (PCK2):SCP2:G6PC (G6PC1) complex -> Metabolism (dashed line)
18. BCL6:BCL2L11:FASLG:BBC3 complex -> [Apoptosis] (dashed line)
19. CAT:SOD2 complex -> Oxidative stress resistance (dashed line)
20. CDKN1B -> RBL2
21. RBL2 -> CCNG2
22. CCNG2 -| [Cell cycle] (dashed line)
23. SHC1 -> GRB2:SOS1:SOS2 complex
24. GRB2:SOS1:SOS2 complex -> RAS (NRAS, HRAS, KRAS)
25. RAS (NRAS, HRAS, KRAS) -> MAPK2 (MAPK1)
26. MAPK2 (MAPK1) -> NFKB1:NFKB2 complex
27. CDC42 -> MLKL
28. CDC42 -> MAP3K1
29. INSR -> IRS1
30. ATM -> ABL1
31. ATM -> TP53
32. ABL1 -> MAPK9
33. ABL1 -> TP73
34. TP73 -> [Apoptosis] (dashed line)
35. TP53 -> CDKN1A
36. TP53 -> PMAIP1
37. TP53 -> BBC3
38. TP53 -> BCL2L11
39. CDKN1A -> [DNA damage response] (dashed line)
40. PMAIP1 -| BCL2 (PMID 15719025)
41. BCL2 -> CDKN1B
42. BCL2 -| BAK1:BAX complex (PMID 15719025)
43. BAK1:BAX complex -> [Apoptosis] (dashed line)
44. BBC3 -| BCL2 (PMID 15719025)
45. BCL2L11 -| BCL2 (PMID 15719025)
46. HMGB1 -> MAPK2 (MAPK1)
47. HMGB1 -> TP53
48. ERBB2 -> AKT1:AKT2:AKT3 complex
49. AKT1:AKT2:AKT3 complex -> CDKN1A
50. APC -> TP53
51. PTEN -> AKT1:AKT2:AKT3 complex
52. TGFB (TGFB1) -> TP53
53. MYC -> c-Myc
54. c-Myc -> BCL2L11
55. c-Myc -> CDKN2A
56. c-Myc -> Proliferation (dashed line)
57. CDKN2A -| MDM2
58. MDM2 -| TP53
59. TGFB1 -> CDKN1A
60. TGFB1 -> SMAD3:SMAD4 complex
61. SMAD3:SMAD4 complex -| APC
62. CTNNB1 binds TCF-1/LEF (TCF-4 (TCF7L2), TCF-1 (TCF7), TCF-3 (TCF7L1), LEF1) (PMID 20610534)
63. CTNNB1 -> CTNNB1 {P} (catalysed by APC:GSK3B complex)
64. TCF-1/LEF (TCF-4 (TCF7L2), TCF-1 (TCF7), TCF-3 (TCF7L1), LEF1) -| (JUN, PLAU, MYC, CCND1, CCND3, CCND2, FOSL1)
65. (JUN, PLAU, MYC, CCND1, CCND3, CCND2, FOSL1) -> [Cell cycle] (dashed line)
66. LDLR -> (DVL3, DVL1, DVL2) (dashed line)
67. (DVL3, DVL1, DVL2) -> FRAT1 (dashed line)
68. (DVL3, DVL1, DVL2) -> PPP2R5C:PPP2R5E complex (dashed line)
69. (DVL3, DVL1, DVL2) -| AXIN1
70. (DVL3, DVL1, DVL2) -> RAC1:RHOA complex
71. PPP2R5C:PPP2R5E complex -| AXIN1
72. AXIN1 <-> APC:GSK3B complex (inhibited by FRAT1)
73. APC:GSK3B complex -> CDKN1A
74. RAC1:RHOA complex -> (MAPK10, MAPK9)
75. (MAPK10, MAPK9) -> [Apoptosis] (dashed line)
76. TCR -> BCL2L11 (PMID 15719025)
77. TCR -> BIK (PMID 15719025)
78. BIK -| BCL2 (PMID 15719025)
79. BCR -> BCL2L11 (PMID 15719025)
80. BCR -> BIK (PMID 15719025)
81. Cytokine receptor -> BCL2L11 (PMID 15719025)
82. Cytokine receptor -> BAD (PMID 15719025)
83. BAD -| BCL2 (PMID 15719025)

Also drawn, without a connecting line: Frizzled ligands (WNT7A, WNT11, WNT16, WNT7B, WNT2, WNT5B, WNT5A, WNT10A, WNT6, WNT3, WNT1, WNT2B, WNT4, WNT3A, WNT10B)

Members (110): WNT7A, AKT1, BAK1, PIK3R3, JUN, PLAU, ABL1, IRS1, MYC, RAC1, CCNG2, PIK3C2G, AKT2, ATM, FOXO3, BCL6, CDC42, AKT3, CDKN1B, NRAS, PIK3C3, WNT11, PIK3R4, PIK3CA, DVL3, BIK, AXIN1, MAPK1, WNT16, PIK3CD, BCL2, CAT, BAX, PCK2, PIK3C2A, SMAD3, MAPK10, CCND1, SOD2, ERBB2, BCL2L11, TGFB1, PIK3CG, NFKB1, WNT7B, RAC2, MAPK9, MAP3K4, WNT2, PDK1, WNT5B, MDM2, APC, MAP3K1, PPP2R5C, CCND3, HRAS, FASLG, GRB2, KRAS, PIK3R1, SHC1, WNT5A, WNT10A, BBC3, PIK3CB, TCF7L2, TCF7, PMAIP1, BAD, TCF7L1, CCND2, FRAT1, WNT6, CTNNB1, PIK3R2, LDLR, DVL1, SOS1, DVL2, LEF1, WNT3, RAC3, TP73, PPP2R5E, WNT1, SOS2, MAP3K7, FOSL1, NFKB2, WNT2B, MAPK8, HMGB1, WNT4, WNT3A, CDKN1A, GSK3B, SCP2, RHOA, WNT10B, PTEN, PIK3C2B, G6PC1, SMAD4, CDKN2A, PIK3R5, TP53, MLKL, INSR, RBL2

Pathway name: DNA damage response (only ATM dependent)
Homo sapiens pathway, WikiPathways WP710
Classified as: p53 signaling pathway; p53-dependent G1/S DNA damage checkpoint pathway

This is one of two pathways that deal with DNA damage. It has two central gene products (ATM and TP53) which are connected with the other DNA damage response pathway.
In this pathway there is only one source of DNA damage induction, since most DNA damage induction sources and their involvement are mentioned in the first DNA damage response pathway.
If it is not mentioned differently, the processes take place in the cell cytoplasm.
The purpose of this pathway is to report more gene products and cell condition changes through the DNA damage response pathway and at the same time keep them clearly arranged.

Proteins on this pathway have targeted assays available via the CPTAC Assay Portal

Linked pathways: Cell cycle; Apoptosis; DNA damage response
Diagram labels: Legend; DNA damage source; Activation; Different Pathway; Origin DNA damage response; Mitochondria; Nucleus
Notes on components:
- GSK3B: MOUSE:KG38 MOUSE
References:
- Sherr CJ et al. (2004) Living with or without cyclins and cyclin-dependent kinases. Genes Dev. PMID 15545627
- Zhou BB et al. (2004) Targeting the checkpoint kinases: chemosensitization versus chemoprotection. Nat Rev Cancer. PMID 14993903
- Boutros R et al. (2007) CDC25 phosphatases in cancer cells: key players? Good targets? Nat Rev Cancer. PMID 17568790
- Fan HY et al. (2010) Beta-catenin (CTNNB1) promotes preovulatory follicular development but represses LH-mediated ovulation and luteinization. Mol Endocrinol. PMID 20610534
- Harrison JC et al. (2006) Surviving the breakup: the DNA damage checkpoint. Annu Rev Genet. PMID 16805667
- Sengupta S et al. (2005) p53: traffic cop at the crossroads of DNA repair and recombination. Nat Rev Mol Cell Biol. PMID 15688066
- Pagano M et al. (2004) Wagging the dogma; tissue-specific cell cycle control in the mouse embryo. Cell. PMID 15339658
- Gil J et al. (2006) Regulation of the INK4b-ARF-INK4a tumour suppressor locus: all for one or one for all. Nat Rev Mol Cell Biol. PMID 16921403
- Strasser A (2005) The role of BH3-only proteins in the immune system. Nat Rev Immunol. PMID 15719025
- Wang W (2007) Emergence of a DNA-damage response network consisting of Fanconi anaemia and BRCA proteins. Nat Rev Genet. PMID 17768402
- Cory S et al. (2003) The Bcl-2 family: roles in cell survival and oncogenesis. Oncogene. PMID 14634621
- Reshmi SC et al. (2005) Chromosomal instability in oral cancer cells. J Dent Res. PMID 15668327
- Sparmann A et al. (2006) Polycomb silencers control cell fate, development and cancer. Nat Rev Cancer. PMID 17060944
- Lأ¯آ؟آ½أ¯آ؟آ½أژآ©brich M et al. (2007) The impact of a negligent G2/M checkpoint on genomic instability and cancer induction. Nat Rev Cancer. PMID 17943134
- Ljungman M et al. (2004) Transcription - guarding the genome by sensing DNA damage. Nat Rev Cancer. PMID 15343279
- Antoni L et al. (2007) CHK2 kinase: cancer susceptibility and cancer therapy - two sides of the same coin? Nat Rev Cancer. PMID 18004398
- Vousden KH et al. (2007) p53 in health and disease. Nat Rev Mol Cell Biol. PMID 17380161
- Chargari C et al. (2009) Concurrent hormone and radiation therapy in patients with breast cancer: what is the rationale? Lancet Oncol. PMID 19111245